Causal activity model. Organism: Homo sapiens.

1. ubiquitin protein ligase activity, enabled by SMURF1 [GO_REF:0000024]
   input: PTCH1 [GO_REF:0000024]
   part of: ubiquitin-dependent protein catabolic process (part of lysosomal protein catabolic process (part of positive regulation of smoothened signaling pathway)) [GO_REF:0000024]
   directly negatively regulates (-) step 2 (PTCH1 intramembrane lipid carrier activity) [GO_REF:0000024]
2. intramembrane lipid carrier activity, enabled by PTCH1 [PMID 37611095]
   cholesterol (located in external side of plasma membrane) => cholesterol (located in cytoplasmic side of plasma membrane) [PMID 37611095]
   occurs in: non-motile cilium membrane [GO_REF:0000024]
   part of: negative regulation of smoothened signaling pathway [PMID 37611095]
   removes input for (-) step 3 (SMO G protein-coupled receptor activity) [PMID 37611095]
3. G protein-coupled receptor activity, enabled by SMO [PMID 31168089]
   input: GNAI1 [PMID 31168089]
   occurs in: non-motile cilium membrane [PMID 22072986]
   part of: smoothened signaling pathway [PMID 31168089]
   small-molecule activator (+): cholesterol (located in external side of plasma membrane)
Other statements:
- external side of plasma membrane

Gene products: GNAI1, PTCH1, SMO, SMURF1

Model: SMURF1 acts as a positive regulator of smoothened signaling by ubiquitinating PTCH1, leading to its degradation (Human).